TPP regulon
Hahella chejuensis KCTC 2396, RegPrecise 3

Biological process: Thiamine biosynthesis
Effector: Thiamine pyrophosphate
Regulator family: RF00059
Regulog: TPP - Oceanospirillales/Alteromonadales
Regulator type: RNA regulatory element
Size: 8 genes in 2 operons
Method: comparative genomics reconstruction; positions are relative to the first gene's start codon

Regulated operons:
- thiB-thiP-thiQ. Element: GGCAGTCTCATCGGG... at -191 (score 62.8). Genes: thiB (HCH_01612): Thiamin ABC transporter, substrate-binding component; thiP (HCH_01611): Thiamin ABC transporter, permease component; thiQ (HCH_01610): Thiamin ABC transporter, ATPase component.
- thiC-thiO-thiS-thiG-thiDE. Element: ACATCTTGTCGGGGT... at -212 (score 79.7). Genes: thiC (HCH_00137): Thiamin biosynthesis protein ThiC; thiO (HCH_00138): Glycine oxidase ThiO (EC 1.4.3.19); thiS (HCH_00139): Sulfur carrier protein ThiS; thiG (HCH_00140): Thiazole biosynthesis protein ThiG; thiDE (HCH_00141): Phosphomethylpyrimidine kinase (EC 2.7.4.7) / Thiamin-phosphate pyrophosphorylase (EC 2.5.1.3).
